4-(5-benzo(1,3)dioxol-5-yl-4-pyridin-2-yl-1H-imidazol-2-yl)benzamide (part 39 of 119)
Homo sapiens, Comparative Toxicogenomics Database, MeSH C459179

- [LDN 193189 co-treated with 4-(5-benzo(1,3)dioxol-5-yl-4-pyridin-2-yl-1H-imidazol-2-yl)benzamide co-treated with FGF2 protein] results in decreased expression of TAGLN protein (PMID 37664457)
- [LDN 193189 co-treated with 4-(5-benzo(1,3)dioxol-5-yl-4-pyridin-2-yl-1H-imidazol-2-yl)benzamide co-treated with FGF2 protein] results in decreased expression of TALDO1 protein (PMID 37664457)
- [LDN 193189 co-treated with 4-(5-benzo(1,3)dioxol-5-yl-4-pyridin-2-yl-1H-imidazol-2-yl)benzamide co-treated with FGF2 protein] results in decreased expression of TARS1 protein (PMID 37664457)
- [LDN 193189 co-treated with 4-(5-benzo(1,3)dioxol-5-yl-4-pyridin-2-yl-1H-imidazol-2-yl)benzamide co-treated with FGF2 protein] results in decreased expression of TBCA protein (PMID 37664457)
- [LDN 193189 co-treated with 4-(5-benzo(1,3)dioxol-5-yl-4-pyridin-2-yl-1H-imidazol-2-yl)benzamide co-treated with FGF2 protein] results in decreased expression of TBRG4 protein (PMID 37664457)
- [LDN 193189 co-treated with 4-(5-benzo(1,3)dioxol-5-yl-4-pyridin-2-yl-1H-imidazol-2-yl)benzamide co-treated with FGF2 protein] results in decreased expression of TCOF1 protein (PMID 37664457)
- [LDN 193189 co-treated with 4-(5-benzo(1,3)dioxol-5-yl-4-pyridin-2-yl-1H-imidazol-2-yl)benzamide co-treated with FGF2 protein] results in decreased expression of TEX10 protein (PMID 37664457)
- [LDN 193189 co-treated with 4-(5-benzo(1,3)dioxol-5-yl-4-pyridin-2-yl-1H-imidazol-2-yl)benzamide co-treated with FGF2 protein] results in decreased expression of TFAM protein (PMID 37664457)
- [LDN 193189 co-treated with 4-(5-benzo(1,3)dioxol-5-yl-4-pyridin-2-yl-1H-imidazol-2-yl)benzamide co-treated with FGF2 protein] results in decreased expression of THOC1 protein (PMID 37664457)
- [LDN 193189 co-treated with 4-(5-benzo(1,3)dioxol-5-yl-4-pyridin-2-yl-1H-imidazol-2-yl)benzamide co-treated with FGF2 protein] results in decreased expression of TIAL1 protein (PMID 37664457)
- [LDN 193189 co-treated with 4-(5-benzo(1,3)dioxol-5-yl-4-pyridin-2-yl-1H-imidazol-2-yl)benzamide co-treated with FGF2 protein] results in decreased expression of TIMM13 protein (PMID 37664457)
- [LDN 193189 co-treated with 4-(5-benzo(1,3)dioxol-5-yl-4-pyridin-2-yl-1H-imidazol-2-yl)benzamide co-treated with FGF2 protein] results in decreased expression of TIMM44 protein (PMID 37664457)
- [LDN 193189 co-treated with 4-(5-benzo(1,3)dioxol-5-yl-4-pyridin-2-yl-1H-imidazol-2-yl)benzamide co-treated with FGF2 protein] results in decreased expression of TIMM50 protein (PMID 37664457)
- [LDN 193189 co-treated with 4-(5-benzo(1,3)dioxol-5-yl-4-pyridin-2-yl-1H-imidazol-2-yl)benzamide co-treated with FGF2 protein] results in decreased expression of TIMM8A protein (PMID 37664457)
- [LDN 193189 co-treated with 4-(5-benzo(1,3)dioxol-5-yl-4-pyridin-2-yl-1H-imidazol-2-yl)benzamide co-treated with FGF2 protein] results in decreased expression of TIMM8B protein (PMID 37664457)
- [LDN 193189 co-treated with 4-(5-benzo(1,3)dioxol-5-yl-4-pyridin-2-yl-1H-imidazol-2-yl)benzamide co-treated with FGF2 protein] results in decreased expression of TJP1 protein (PMID 37664457)
- [LDN 193189 co-treated with 4-(5-benzo(1,3)dioxol-5-yl-4-pyridin-2-yl-1H-imidazol-2-yl)benzamide co-treated with FGF2 protein] results in decreased expression of TJP2 protein (PMID 37664457)
- [LDN 193189 co-treated with 4-(5-benzo(1,3)dioxol-5-yl-4-pyridin-2-yl-1H-imidazol-2-yl)benzamide co-treated with FGF2 protein] results in decreased expression of TKT protein (PMID 37664457)
- [LDN 193189 co-treated with 4-(5-benzo(1,3)dioxol-5-yl-4-pyridin-2-yl-1H-imidazol-2-yl)benzamide co-treated with FGF2 protein] results in decreased expression of TLN1 protein (PMID 37664457)
- [LDN 193189 co-treated with 4-(5-benzo(1,3)dioxol-5-yl-4-pyridin-2-yl-1H-imidazol-2-yl)benzamide co-treated with FGF2 protein] results in decreased expression of TM9SF2 protein (PMID 37664457)
- [LDN 193189 co-treated with 4-(5-benzo(1,3)dioxol-5-yl-4-pyridin-2-yl-1H-imidazol-2-yl)benzamide co-treated with FGF2 protein] results in decreased expression of TMA7 protein (PMID 37664457)
- [LDN 193189 co-treated with 4-(5-benzo(1,3)dioxol-5-yl-4-pyridin-2-yl-1H-imidazol-2-yl)benzamide co-treated with FGF2 protein] results in decreased expression of TMEM33 protein (PMID 37664457)
- [LDN 193189 co-treated with 4-(5-benzo(1,3)dioxol-5-yl-4-pyridin-2-yl-1H-imidazol-2-yl)benzamide co-treated with FGF2 protein] results in decreased expression of TMT1A protein (PMID 37664457)
- [LDN 193189 co-treated with 4-(5-benzo(1,3)dioxol-5-yl-4-pyridin-2-yl-1H-imidazol-2-yl)benzamide co-treated with FGF2 protein] results in decreased expression of TNKS1BP1 protein (PMID 37664457)
- [LDN 193189 co-treated with 4-(5-benzo(1,3)dioxol-5-yl-4-pyridin-2-yl-1H-imidazol-2-yl)benzamide co-treated with FGF2 protein] results in decreased expression of TOMM22 protein (PMID 37664457)
- [LDN 193189 co-treated with 4-(5-benzo(1,3)dioxol-5-yl-4-pyridin-2-yl-1H-imidazol-2-yl)benzamide co-treated with FGF2 protein] results in decreased expression of TOMM40 protein (PMID 37664457)
- [LDN 193189 co-treated with 4-(5-benzo(1,3)dioxol-5-yl-4-pyridin-2-yl-1H-imidazol-2-yl)benzamide co-treated with FGF2 protein] results in decreased expression of TOMM6 protein (PMID 37664457)
- [LDN 193189 co-treated with 4-(5-benzo(1,3)dioxol-5-yl-4-pyridin-2-yl-1H-imidazol-2-yl)benzamide co-treated with FGF2 protein] results in decreased expression of TOMM70 protein (PMID 37664457)
- [LDN 193189 co-treated with 4-(5-benzo(1,3)dioxol-5-yl-4-pyridin-2-yl-1H-imidazol-2-yl)benzamide co-treated with FGF2 protein] results in decreased expression of TOP2A protein (PMID 37664457)
- [LDN 193189 co-treated with 4-(5-benzo(1,3)dioxol-5-yl-4-pyridin-2-yl-1H-imidazol-2-yl)benzamide co-treated with FGF2 protein] results in decreased expression of TOR1AIP1 protein (PMID 37664457)
- [LDN 193189 co-treated with 4-(5-benzo(1,3)dioxol-5-yl-4-pyridin-2-yl-1H-imidazol-2-yl)benzamide co-treated with FGF2 protein] results in decreased expression of TPD52L2 protein (PMID 37664457)
- [LDN 193189 co-treated with 4-(5-benzo(1,3)dioxol-5-yl-4-pyridin-2-yl-1H-imidazol-2-yl)benzamide co-treated with FGF2 protein] results in decreased expression of TPM1 protein (PMID 37664457)
- [LDN 193189 co-treated with 4-(5-benzo(1,3)dioxol-5-yl-4-pyridin-2-yl-1H-imidazol-2-yl)benzamide co-treated with FGF2 protein] results in decreased expression of TPM3 protein (PMID 37664457)
- [LDN 193189 co-treated with 4-(5-benzo(1,3)dioxol-5-yl-4-pyridin-2-yl-1H-imidazol-2-yl)benzamide co-treated with FGF2 protein] results in decreased expression of TPP2 protein (PMID 37664457)
- [LDN 193189 co-treated with 4-(5-benzo(1,3)dioxol-5-yl-4-pyridin-2-yl-1H-imidazol-2-yl)benzamide co-treated with FGF2 protein] results in decreased expression of TRANK1 protein (PMID 37664457)
- [LDN 193189 co-treated with 4-(5-benzo(1,3)dioxol-5-yl-4-pyridin-2-yl-1H-imidazol-2-yl)benzamide co-treated with FGF2 protein] results in decreased expression of TRAP1 protein (PMID 37664457)
- [LDN 193189 co-treated with 4-(5-benzo(1,3)dioxol-5-yl-4-pyridin-2-yl-1H-imidazol-2-yl)benzamide co-treated with FGF2 protein] results in decreased expression of TRIM71 protein (PMID 37664457)
- [LDN 193189 co-treated with 4-(5-benzo(1,3)dioxol-5-yl-4-pyridin-2-yl-1H-imidazol-2-yl)benzamide co-treated with FGF2 protein] results in decreased expression of TRMT10C protein (PMID 37664457)
- [LDN 193189 co-treated with 4-(5-benzo(1,3)dioxol-5-yl-4-pyridin-2-yl-1H-imidazol-2-yl)benzamide co-treated with FGF2 protein] results in decreased expression of TSR1 protein (PMID 37664457)
- [LDN 193189 co-treated with 4-(5-benzo(1,3)dioxol-5-yl-4-pyridin-2-yl-1H-imidazol-2-yl)benzamide co-treated with FGF2 protein] results in decreased expression of TTC1 protein (PMID 37664457)
- [LDN 193189 co-treated with 4-(5-benzo(1,3)dioxol-5-yl-4-pyridin-2-yl-1H-imidazol-2-yl)benzamide co-treated with FGF2 protein] results in decreased expression of TTLL12 protein (PMID 37664457)
- [LDN 193189 co-treated with 4-(5-benzo(1,3)dioxol-5-yl-4-pyridin-2-yl-1H-imidazol-2-yl)benzamide co-treated with FGF2 protein] results in decreased expression of TUBA1C protein (PMID 37664457)
- [LDN 193189 co-treated with 4-(5-benzo(1,3)dioxol-5-yl-4-pyridin-2-yl-1H-imidazol-2-yl)benzamide co-treated with FGF2 protein] results in decreased expression of TUBA4A protein (PMID 37664457)
- [LDN 193189 co-treated with 4-(5-benzo(1,3)dioxol-5-yl-4-pyridin-2-yl-1H-imidazol-2-yl)benzamide co-treated with FGF2 protein] results in decreased expression of TUBB6 protein (PMID 37664457)
- [LDN 193189 co-treated with 4-(5-benzo(1,3)dioxol-5-yl-4-pyridin-2-yl-1H-imidazol-2-yl)benzamide co-treated with FGF2 protein] results in decreased expression of TXLNA protein (PMID 37664457)
- [LDN 193189 co-treated with 4-(5-benzo(1,3)dioxol-5-yl-4-pyridin-2-yl-1H-imidazol-2-yl)benzamide co-treated with FGF2 protein] results in decreased expression of TXNDC12 protein (PMID 37664457)
- [LDN 193189 co-treated with 4-(5-benzo(1,3)dioxol-5-yl-4-pyridin-2-yl-1H-imidazol-2-yl)benzamide co-treated with FGF2 protein] results in decreased expression of TXNDC5 protein (PMID 37664457)
- [LDN 193189 co-treated with 4-(5-benzo(1,3)dioxol-5-yl-4-pyridin-2-yl-1H-imidazol-2-yl)benzamide co-treated with FGF2 protein] results in decreased expression of UBAP2L protein (PMID 37664457)
- [LDN 193189 co-treated with 4-(5-benzo(1,3)dioxol-5-yl-4-pyridin-2-yl-1H-imidazol-2-yl)benzamide co-treated with FGF2 protein] results in decreased expression of UBAP2 protein (PMID 37664457)
- [LDN 193189 co-treated with 4-(5-benzo(1,3)dioxol-5-yl-4-pyridin-2-yl-1H-imidazol-2-yl)benzamide co-treated with FGF2 protein] results in decreased expression of UBE2C protein (PMID 37664457)
- [LDN 193189 co-treated with 4-(5-benzo(1,3)dioxol-5-yl-4-pyridin-2-yl-1H-imidazol-2-yl)benzamide co-treated with FGF2 protein] results in decreased expression of UBE2K protein (PMID 37664457)
- [LDN 193189 co-treated with 4-(5-benzo(1,3)dioxol-5-yl-4-pyridin-2-yl-1H-imidazol-2-yl)benzamide co-treated with FGF2 protein] results in decreased expression of UBE2S protein (PMID 37664457)
- [LDN 193189 co-treated with 4-(5-benzo(1,3)dioxol-5-yl-4-pyridin-2-yl-1H-imidazol-2-yl)benzamide co-treated with FGF2 protein] results in decreased expression of UBE2Z protein (PMID 37664457)
- [LDN 193189 co-treated with 4-(5-benzo(1,3)dioxol-5-yl-4-pyridin-2-yl-1H-imidazol-2-yl)benzamide co-treated with FGF2 protein] results in decreased expression of UBR4 protein (PMID 37664457)
- [LDN 193189 co-treated with 4-(5-benzo(1,3)dioxol-5-yl-4-pyridin-2-yl-1H-imidazol-2-yl)benzamide co-treated with FGF2 protein] results in decreased expression of UGP2 protein (PMID 37664457)
- [LDN 193189 co-treated with 4-(5-benzo(1,3)dioxol-5-yl-4-pyridin-2-yl-1H-imidazol-2-yl)benzamide co-treated with FGF2 protein] results in decreased expression of UNC45A protein (PMID 37664457)
- [LDN 193189 co-treated with 4-(5-benzo(1,3)dioxol-5-yl-4-pyridin-2-yl-1H-imidazol-2-yl)benzamide co-treated with FGF2 protein] results in decreased expression of UTP15 protein (PMID 37664457)
- [LDN 193189 co-treated with 4-(5-benzo(1,3)dioxol-5-yl-4-pyridin-2-yl-1H-imidazol-2-yl)benzamide co-treated with FGF2 protein] results in decreased expression of UTP4 protein (PMID 37664457)
- [LDN 193189 co-treated with 4-(5-benzo(1,3)dioxol-5-yl-4-pyridin-2-yl-1H-imidazol-2-yl)benzamide co-treated with FGF2 protein] results in decreased expression of VARS1 protein (PMID 37664457)
- [LDN 193189 co-treated with 4-(5-benzo(1,3)dioxol-5-yl-4-pyridin-2-yl-1H-imidazol-2-yl)benzamide co-treated with FGF2 protein] results in decreased expression of VASP protein (PMID 37664457)
- [LDN 193189 co-treated with 4-(5-benzo(1,3)dioxol-5-yl-4-pyridin-2-yl-1H-imidazol-2-yl)benzamide co-treated with FGF2 protein] results in decreased expression of VCL protein (PMID 37664457)
- [LDN 193189 co-treated with 4-(5-benzo(1,3)dioxol-5-yl-4-pyridin-2-yl-1H-imidazol-2-yl)benzamide co-treated with FGF2 protein] results in decreased expression of WARS1 protein (PMID 37664457)
- [LDN 193189 co-treated with 4-(5-benzo(1,3)dioxol-5-yl-4-pyridin-2-yl-1H-imidazol-2-yl)benzamide co-treated with FGF2 protein] results in decreased expression of WDHD1 protein (PMID 37664457)
- [LDN 193189 co-treated with 4-(5-benzo(1,3)dioxol-5-yl-4-pyridin-2-yl-1H-imidazol-2-yl)benzamide co-treated with FGF2 protein] results in decreased expression of WDR12 protein (PMID 37664457)
- [LDN 193189 co-treated with 4-(5-benzo(1,3)dioxol-5-yl-4-pyridin-2-yl-1H-imidazol-2-yl)benzamide co-treated with FGF2 protein] results in decreased expression of WDR18 protein (PMID 37664457)
- [LDN 193189 co-treated with 4-(5-benzo(1,3)dioxol-5-yl-4-pyridin-2-yl-1H-imidazol-2-yl)benzamide co-treated with FGF2 protein] results in decreased expression of WDR36 protein (PMID 37664457)
- [LDN 193189 co-treated with 4-(5-benzo(1,3)dioxol-5-yl-4-pyridin-2-yl-1H-imidazol-2-yl)benzamide co-treated with FGF2 protein] results in decreased expression of WDR43 protein (PMID 37664457)
- [LDN 193189 co-treated with 4-(5-benzo(1,3)dioxol-5-yl-4-pyridin-2-yl-1H-imidazol-2-yl)benzamide co-treated with FGF2 protein] results in decreased expression of YARS1 protein (PMID 37664457)
- [LDN 193189 co-treated with 4-(5-benzo(1,3)dioxol-5-yl-4-pyridin-2-yl-1H-imidazol-2-yl)benzamide co-treated with FGF2 protein] results in decreased expression of YBX1 protein (PMID 37664457)
- [LDN 193189 co-treated with 4-(5-benzo(1,3)dioxol-5-yl-4-pyridin-2-yl-1H-imidazol-2-yl)benzamide co-treated with FGF2 protein] results in decreased expression of YBX3 protein (PMID 37664457)
- [LDN 193189 co-treated with 4-(5-benzo(1,3)dioxol-5-yl-4-pyridin-2-yl-1H-imidazol-2-yl)benzamide co-treated with FGF2 protein] results in decreased expression of YTHDF3 protein (PMID 37664457)
- [LDN 193189 co-treated with 4-(5-benzo(1,3)dioxol-5-yl-4-pyridin-2-yl-1H-imidazol-2-yl)benzamide co-treated with FGF2 protein] results in decreased expression of YWHAH protein (PMID 37664457)
- [LDN 193189 co-treated with 4-(5-benzo(1,3)dioxol-5-yl-4-pyridin-2-yl-1H-imidazol-2-yl)benzamide co-treated with FGF2 protein] results in decreased expression of ZC3H15 protein (PMID 37664457)
- [LDN 193189 co-treated with 4-(5-benzo(1,3)dioxol-5-yl-4-pyridin-2-yl-1H-imidazol-2-yl)benzamide co-treated with FGF2 protein] results in decreased expression of ZC3HAV1 protein (PMID 37664457)
- [LDN 193189 co-treated with 4-(5-benzo(1,3)dioxol-5-yl-4-pyridin-2-yl-1H-imidazol-2-yl)benzamide co-treated with FGF2 protein] results in decreased expression of ZMYM2 protein (PMID 37664457)
- [LDN 193189 co-treated with 4-(5-benzo(1,3)dioxol-5-yl-4-pyridin-2-yl-1H-imidazol-2-yl)benzamide co-treated with FGF2 protein] results in decreased expression of ZMYND8 protein (PMID 37664457)
- [LDN 193189 co-treated with 4-(5-benzo(1,3)dioxol-5-yl-4-pyridin-2-yl-1H-imidazol-2-yl)benzamide co-treated with FGF2 protein] results in decreased expression of ZYX protein (PMID 37664457)
- [LDN 193189 co-treated with 4-(5-benzo(1,3)dioxol-5-yl-4-pyridin-2-yl-1H-imidazol-2-yl)benzamide co-treated with FGF2 protein] results in increased expression of FGFBP3 protein (PMID 37664457)
- [LDN 193189 co-treated with 4-(5-benzo(1,3)dioxol-5-yl-4-pyridin-2-yl-1H-imidazol-2-yl)benzamide co-treated with FGF2 protein] results in increased expression of FH protein (PMID 37664457)
- [LDN 193189 co-treated with 4-(5-benzo(1,3)dioxol-5-yl-4-pyridin-2-yl-1H-imidazol-2-yl)benzamide co-treated with FGF2 protein] results in increased expression of FIP1L1 protein (PMID 37664457)
- [LDN 193189 co-treated with 4-(5-benzo(1,3)dioxol-5-yl-4-pyridin-2-yl-1H-imidazol-2-yl)benzamide co-treated with FGF2 protein] results in increased expression of FKBP10 protein (PMID 37664457)
- [LDN 193189 co-treated with 4-(5-benzo(1,3)dioxol-5-yl-4-pyridin-2-yl-1H-imidazol-2-yl)benzamide co-treated with FGF2 protein] results in increased expression of FKBP5 protein (PMID 37664457)
- [LDN 193189 co-treated with 4-(5-benzo(1,3)dioxol-5-yl-4-pyridin-2-yl-1H-imidazol-2-yl)benzamide co-treated with FGF2 protein] results in increased expression of FLOT1 protein (PMID 37664457)
- [LDN 193189 co-treated with 4-(5-benzo(1,3)dioxol-5-yl-4-pyridin-2-yl-1H-imidazol-2-yl)benzamide co-treated with FGF2 protein] results in increased expression of FLOT2 protein (PMID 37664457)
- [LDN 193189 co-treated with 4-(5-benzo(1,3)dioxol-5-yl-4-pyridin-2-yl-1H-imidazol-2-yl)benzamide co-treated with FGF2 protein] results in increased expression of FN3KRP protein (PMID 37664457)
- [LDN 193189 co-treated with 4-(5-benzo(1,3)dioxol-5-yl-4-pyridin-2-yl-1H-imidazol-2-yl)benzamide co-treated with FGF2 protein] results in increased expression of FSCN1 protein (PMID 37664457)
- [LDN 193189 co-treated with 4-(5-benzo(1,3)dioxol-5-yl-4-pyridin-2-yl-1H-imidazol-2-yl)benzamide co-treated with FGF2 protein] results in increased expression of FUBP1 protein (PMID 37664457)
- [LDN 193189 co-treated with 4-(5-benzo(1,3)dioxol-5-yl-4-pyridin-2-yl-1H-imidazol-2-yl)benzamide co-treated with FGF2 protein] results in increased expression of GAA protein (PMID 37664457)
- [LDN 193189 co-treated with 4-(5-benzo(1,3)dioxol-5-yl-4-pyridin-2-yl-1H-imidazol-2-yl)benzamide co-treated with FGF2 protein] results in increased expression of GAMT protein (PMID 37664457)
- [LDN 193189 co-treated with 4-(5-benzo(1,3)dioxol-5-yl-4-pyridin-2-yl-1H-imidazol-2-yl)benzamide co-treated with FGF2 protein] results in increased expression of GANAB protein (PMID 37664457)
- [LDN 193189 co-treated with 4-(5-benzo(1,3)dioxol-5-yl-4-pyridin-2-yl-1H-imidazol-2-yl)benzamide co-treated with FGF2 protein] results in increased expression of GAP43 protein (PMID 37664457)
- [LDN 193189 co-treated with 4-(5-benzo(1,3)dioxol-5-yl-4-pyridin-2-yl-1H-imidazol-2-yl)benzamide co-treated with FGF2 protein] results in increased expression of GATAD2B protein (PMID 37664457)
- [LDN 193189 co-treated with 4-(5-benzo(1,3)dioxol-5-yl-4-pyridin-2-yl-1H-imidazol-2-yl)benzamide co-treated with FGF2 protein] results in increased expression of GDAP1 protein (PMID 37664457)
- [LDN 193189 co-treated with 4-(5-benzo(1,3)dioxol-5-yl-4-pyridin-2-yl-1H-imidazol-2-yl)benzamide co-treated with FGF2 protein] results in increased expression of GDI1 protein (PMID 37664457)
- [LDN 193189 co-treated with 4-(5-benzo(1,3)dioxol-5-yl-4-pyridin-2-yl-1H-imidazol-2-yl)benzamide co-treated with FGF2 protein] results in increased expression of GLO1 protein (PMID 37664457)
- [LDN 193189 co-treated with 4-(5-benzo(1,3)dioxol-5-yl-4-pyridin-2-yl-1H-imidazol-2-yl)benzamide co-treated with FGF2 protein] results in increased expression of GLOD4 protein (PMID 37664457)
- [LDN 193189 co-treated with 4-(5-benzo(1,3)dioxol-5-yl-4-pyridin-2-yl-1H-imidazol-2-yl)benzamide co-treated with FGF2 protein] results in increased expression of GLUL protein (PMID 37664457)
- [LDN 193189 co-treated with 4-(5-benzo(1,3)dioxol-5-yl-4-pyridin-2-yl-1H-imidazol-2-yl)benzamide co-treated with FGF2 protein] results in increased expression of GNAO1 protein (PMID 37664457)
- [LDN 193189 co-treated with 4-(5-benzo(1,3)dioxol-5-yl-4-pyridin-2-yl-1H-imidazol-2-yl)benzamide co-treated with FGF2 protein] results in increased expression of GNB1 protein (PMID 37664457)
- [LDN 193189 co-treated with 4-(5-benzo(1,3)dioxol-5-yl-4-pyridin-2-yl-1H-imidazol-2-yl)benzamide co-treated with FGF2 protein] results in increased expression of GNB2 protein (PMID 37664457)
- [LDN 193189 co-treated with 4-(5-benzo(1,3)dioxol-5-yl-4-pyridin-2-yl-1H-imidazol-2-yl)benzamide co-treated with FGF2 protein] results in increased expression of GNG2 protein (PMID 37664457)
- [LDN 193189 co-treated with 4-(5-benzo(1,3)dioxol-5-yl-4-pyridin-2-yl-1H-imidazol-2-yl)benzamide co-treated with FGF2 protein] results in increased expression of GNL1 protein (PMID 37664457)
- [LDN 193189 co-treated with 4-(5-benzo(1,3)dioxol-5-yl-4-pyridin-2-yl-1H-imidazol-2-yl)benzamide co-treated with FGF2 protein] results in increased expression of GNS protein (PMID 37664457)
- [LDN 193189 co-treated with 4-(5-benzo(1,3)dioxol-5-yl-4-pyridin-2-yl-1H-imidazol-2-yl)benzamide co-treated with FGF2 protein] results in increased expression of GPC1 protein (PMID 37664457)
- [LDN 193189 co-treated with 4-(5-benzo(1,3)dioxol-5-yl-4-pyridin-2-yl-1H-imidazol-2-yl)benzamide co-treated with FGF2 protein] results in increased expression of GPC2 protein (PMID 37664457)
- [LDN 193189 co-treated with 4-(5-benzo(1,3)dioxol-5-yl-4-pyridin-2-yl-1H-imidazol-2-yl)benzamide co-treated with FGF2 protein] results in increased expression of GPD2 protein (PMID 37664457)
- [LDN 193189 co-treated with 4-(5-benzo(1,3)dioxol-5-yl-4-pyridin-2-yl-1H-imidazol-2-yl)benzamide co-treated with FGF2 protein] results in increased expression of GPHN protein (PMID 37664457)
- [LDN 193189 co-treated with 4-(5-benzo(1,3)dioxol-5-yl-4-pyridin-2-yl-1H-imidazol-2-yl)benzamide co-treated with FGF2 protein] results in increased expression of GPS1 protein (PMID 37664457)
- [LDN 193189 co-treated with 4-(5-benzo(1,3)dioxol-5-yl-4-pyridin-2-yl-1H-imidazol-2-yl)benzamide co-treated with FGF2 protein] results in increased expression of GPX4 protein (PMID 37664457)
- [LDN 193189 co-treated with 4-(5-benzo(1,3)dioxol-5-yl-4-pyridin-2-yl-1H-imidazol-2-yl)benzamide co-treated with FGF2 protein] results in increased expression of GRHPR protein (PMID 37664457)
- [LDN 193189 co-treated with 4-(5-benzo(1,3)dioxol-5-yl-4-pyridin-2-yl-1H-imidazol-2-yl)benzamide co-treated with FGF2 protein] results in increased expression of GRN protein (PMID 37664457)
- [LDN 193189 co-treated with 4-(5-benzo(1,3)dioxol-5-yl-4-pyridin-2-yl-1H-imidazol-2-yl)benzamide co-treated with FGF2 protein] results in increased expression of GSK3B protein (PMID 37664457)
- [LDN 193189 co-treated with 4-(5-benzo(1,3)dioxol-5-yl-4-pyridin-2-yl-1H-imidazol-2-yl)benzamide co-treated with FGF2 protein] results in increased expression of GSS protein (PMID 37664457)
- [LDN 193189 co-treated with 4-(5-benzo(1,3)dioxol-5-yl-4-pyridin-2-yl-1H-imidazol-2-yl)benzamide co-treated with FGF2 protein] results in increased expression of GSTM2 protein (PMID 37664457)
- [LDN 193189 co-treated with 4-(5-benzo(1,3)dioxol-5-yl-4-pyridin-2-yl-1H-imidazol-2-yl)benzamide co-treated with FGF2 protein] results in increased expression of GSTM3 protein (PMID 37664457)
- [LDN 193189 co-treated with 4-(5-benzo(1,3)dioxol-5-yl-4-pyridin-2-yl-1H-imidazol-2-yl)benzamide co-treated with FGF2 protein] results in increased expression of GTF3C5 protein (PMID 37664457)
- [LDN 193189 co-treated with 4-(5-benzo(1,3)dioxol-5-yl-4-pyridin-2-yl-1H-imidazol-2-yl)benzamide co-treated with FGF2 protein] results in increased expression of GUK1 protein (PMID 37664457)
- [LDN 193189 co-treated with 4-(5-benzo(1,3)dioxol-5-yl-4-pyridin-2-yl-1H-imidazol-2-yl)benzamide co-treated with FGF2 protein] results in increased expression of H1-10 protein (PMID 37664457)
- [LDN 193189 co-treated with 4-(5-benzo(1,3)dioxol-5-yl-4-pyridin-2-yl-1H-imidazol-2-yl)benzamide co-treated with FGF2 protein] results in increased expression of HACD3 protein (PMID 37664457)
- [LDN 193189 co-treated with 4-(5-benzo(1,3)dioxol-5-yl-4-pyridin-2-yl-1H-imidazol-2-yl)benzamide co-treated with FGF2 protein] results in increased expression of HACL2 protein (PMID 37664457)
- [LDN 193189 co-treated with 4-(5-benzo(1,3)dioxol-5-yl-4-pyridin-2-yl-1H-imidazol-2-yl)benzamide co-treated with FGF2 protein] results in increased expression of HADH protein (PMID 37664457)
- [LDN 193189 co-treated with 4-(5-benzo(1,3)dioxol-5-yl-4-pyridin-2-yl-1H-imidazol-2-yl)benzamide co-treated with FGF2 protein] results in increased expression of HDDC2 protein (PMID 37664457)
- [LDN 193189 co-treated with 4-(5-benzo(1,3)dioxol-5-yl-4-pyridin-2-yl-1H-imidazol-2-yl)benzamide co-treated with FGF2 protein] results in increased expression of HDGFL2 protein (PMID 37664457)
- [LDN 193189 co-treated with 4-(5-benzo(1,3)dioxol-5-yl-4-pyridin-2-yl-1H-imidazol-2-yl)benzamide co-treated with FGF2 protein] results in increased expression of HDGF protein (PMID 37664457)
- [LDN 193189 co-treated with 4-(5-benzo(1,3)dioxol-5-yl-4-pyridin-2-yl-1H-imidazol-2-yl)benzamide co-treated with FGF2 protein] results in increased expression of HEXA protein (PMID 37664457)
- [LDN 193189 co-treated with 4-(5-benzo(1,3)dioxol-5-yl-4-pyridin-2-yl-1H-imidazol-2-yl)benzamide co-treated with FGF2 protein] results in increased expression of HEXB protein (PMID 37664457)
- [LDN 193189 co-treated with 4-(5-benzo(1,3)dioxol-5-yl-4-pyridin-2-yl-1H-imidazol-2-yl)benzamide co-treated with FGF2 protein] results in increased expression of HIBADH protein (PMID 37664457)
- [LDN 193189 co-treated with 4-(5-benzo(1,3)dioxol-5-yl-4-pyridin-2-yl-1H-imidazol-2-yl)benzamide co-treated with FGF2 protein] results in increased expression of HIBCH protein (PMID 37664457)
- [LDN 193189 co-treated with 4-(5-benzo(1,3)dioxol-5-yl-4-pyridin-2-yl-1H-imidazol-2-yl)benzamide co-treated with FGF2 protein] results in increased expression of HINT1 protein (PMID 37664457)
- [LDN 193189 co-treated with 4-(5-benzo(1,3)dioxol-5-yl-4-pyridin-2-yl-1H-imidazol-2-yl)benzamide co-treated with FGF2 protein] results in increased expression of HINT2 protein (PMID 37664457)
- [LDN 193189 co-treated with 4-(5-benzo(1,3)dioxol-5-yl-4-pyridin-2-yl-1H-imidazol-2-yl)benzamide co-treated with FGF2 protein] results in increased expression of HIP1 protein (PMID 37664457)
- [LDN 193189 co-treated with 4-(5-benzo(1,3)dioxol-5-yl-4-pyridin-2-yl-1H-imidazol-2-yl)benzamide co-treated with FGF2 protein] results in increased expression of HMGA2 protein (PMID 37664457)
- [LDN 193189 co-treated with 4-(5-benzo(1,3)dioxol-5-yl-4-pyridin-2-yl-1H-imidazol-2-yl)benzamide co-treated with FGF2 protein] results in increased expression of HMGB2 protein (PMID 37664457)
- [LDN 193189 co-treated with 4-(5-benzo(1,3)dioxol-5-yl-4-pyridin-2-yl-1H-imidazol-2-yl)benzamide co-treated with FGF2 protein] results in increased expression of HMGN3 protein (PMID 37664457)
- [LDN 193189 co-treated with 4-(5-benzo(1,3)dioxol-5-yl-4-pyridin-2-yl-1H-imidazol-2-yl)benzamide co-treated with FGF2 protein] results in increased expression of HNRNPA0 protein (PMID 37664457)
- [LDN 193189 co-treated with 4-(5-benzo(1,3)dioxol-5-yl-4-pyridin-2-yl-1H-imidazol-2-yl)benzamide co-treated with FGF2 protein] results in increased expression of HNRNPA3 protein (PMID 37664457)
- [LDN 193189 co-treated with 4-(5-benzo(1,3)dioxol-5-yl-4-pyridin-2-yl-1H-imidazol-2-yl)benzamide co-treated with FGF2 protein] results in increased expression of HNRNPDL protein (PMID 37664457)
- [LDN 193189 co-treated with 4-(5-benzo(1,3)dioxol-5-yl-4-pyridin-2-yl-1H-imidazol-2-yl)benzamide co-treated with FGF2 protein] results in increased expression of HNRNPD protein (PMID 37664457)
- [LDN 193189 co-treated with 4-(5-benzo(1,3)dioxol-5-yl-4-pyridin-2-yl-1H-imidazol-2-yl)benzamide co-treated with FGF2 protein] results in increased expression of HNRNPH1 protein (PMID 37664457)
- [LDN 193189 co-treated with 4-(5-benzo(1,3)dioxol-5-yl-4-pyridin-2-yl-1H-imidazol-2-yl)benzamide co-treated with FGF2 protein] results in increased expression of HNRNPH2 protein (PMID 37664457)
- [LDN 193189 co-treated with 4-(5-benzo(1,3)dioxol-5-yl-4-pyridin-2-yl-1H-imidazol-2-yl)benzamide co-treated with FGF2 protein] results in increased expression of HNRNPH3 protein (PMID 37664457)
- [LDN 193189 co-treated with 4-(5-benzo(1,3)dioxol-5-yl-4-pyridin-2-yl-1H-imidazol-2-yl)benzamide co-treated with FGF2 protein] results in increased expression of HNRNPK protein (PMID 37664457)
- [LDN 193189 co-treated with 4-(5-benzo(1,3)dioxol-5-yl-4-pyridin-2-yl-1H-imidazol-2-yl)benzamide co-treated with FGF2 protein] results in increased expression of HNRNPLL protein (PMID 37664457)
- [LDN 193189 co-treated with 4-(5-benzo(1,3)dioxol-5-yl-4-pyridin-2-yl-1H-imidazol-2-yl)benzamide co-treated with FGF2 protein] results in increased expression of HNRNPR protein (PMID 37664457)
- [LDN 193189 co-treated with 4-(5-benzo(1,3)dioxol-5-yl-4-pyridin-2-yl-1H-imidazol-2-yl)benzamide co-treated with FGF2 protein] results in increased expression of HNRNPUL1 protein (PMID 37664457)
- [LDN 193189 co-treated with 4-(5-benzo(1,3)dioxol-5-yl-4-pyridin-2-yl-1H-imidazol-2-yl)benzamide co-treated with FGF2 protein] results in increased expression of HNRNPUL2 protein (PMID 37664457)
- [LDN 193189 co-treated with 4-(5-benzo(1,3)dioxol-5-yl-4-pyridin-2-yl-1H-imidazol-2-yl)benzamide co-treated with FGF2 protein] results in increased expression of HOMER3 protein (PMID 37664457)
- [LDN 193189 co-treated with 4-(5-benzo(1,3)dioxol-5-yl-4-pyridin-2-yl-1H-imidazol-2-yl)benzamide co-treated with FGF2 protein] results in increased expression of HSD17B10 protein (PMID 37664457)
- [LDN 193189 co-treated with 4-(5-benzo(1,3)dioxol-5-yl-4-pyridin-2-yl-1H-imidazol-2-yl)benzamide co-treated with FGF2 protein] results in increased expression of HSDL1 protein (PMID 37664457)
- [LDN 193189 co-treated with 4-(5-benzo(1,3)dioxol-5-yl-4-pyridin-2-yl-1H-imidazol-2-yl)benzamide co-treated with FGF2 protein] results in increased expression of HTATSF1 protein (PMID 37664457)
- [LDN 193189 co-treated with 4-(5-benzo(1,3)dioxol-5-yl-4-pyridin-2-yl-1H-imidazol-2-yl)benzamide co-treated with FGF2 protein] results in increased expression of HUWE1 protein (PMID 37664457)
- [LDN 193189 co-treated with 4-(5-benzo(1,3)dioxol-5-yl-4-pyridin-2-yl-1H-imidazol-2-yl)benzamide co-treated with FGF2 protein] results in increased expression of IDH2 protein (PMID 37664457)
- [LDN 193189 co-treated with 4-(5-benzo(1,3)dioxol-5-yl-4-pyridin-2-yl-1H-imidazol-2-yl)benzamide co-treated with FGF2 protein] results in increased expression of IFT27 protein (PMID 37664457)
- [LDN 193189 co-treated with 4-(5-benzo(1,3)dioxol-5-yl-4-pyridin-2-yl-1H-imidazol-2-yl)benzamide co-treated with FGF2 protein] results in increased expression of IGF2BP2 protein (PMID 37664457)
